EC 1.14.11.67: [histone H3]-trimethyl-L-lysine(4) demethylase

Reaction catalysed:
- N(6),N(6),N(6)-trimethyl-L-lysyl(4)-[histone H3] + 3 2-oxoglutarate + 3 O2 = L-lysyl(4)-[histone H3] + 3 formaldehyde + 3 succinate + 3 CO2
Comments:
- Requires iron(II).
- This entry describes a group of enzymes that demethylate N-methylated L-lysine residues at position 4 of histone H3 (H3K4).
- The enzymes are dioxygenases and act by hydroxylating the methyl group, forming an unstable hemiaminal that leaves as formaldehyde.
- They can act on tri-, di-, and mono-methylated forms.
Class: Oxidoreductases (EC 1.-.-.-) > Acting on paired donors, with incorporation or reduction of molecular oxygen. The oxygen incorporated need not be derived from O2 (EC 1.14.-.-) > With 2-oxoglutarate as one donor, and incorporation of one atom each of oxygen into both donors (EC 1.14.11.-)
Rhea reactions: N(6),N(6),N(6)-trimethyl-L-lysyl(4)-[histone H3] + 3 2-oxoglutarate + 3 O2 = L-lysyl(4)-[histone H3] + 3 formaldehyde + 3 succinate + 3 CO2 (RHEA:60208)
Cofactors recorded on its proteins: Fe(2+) (22), L-ascorbate (4)

Swiss-Prot proteins (22 in 14 organisms):
- Arabidopsis thaliana (Mouse-ear cress): JMJ14 (Q8GUI6), JMJ17 (F4I240)
- Caenorhabditis briggsae: rbr-2 (Q61T02)
- Caenorhabditis elegans: rbr-2 (Q23541)
- Canis lupus familiaris (Dog) (Canis familiaris): KDM5C (Q38JA7), KDM5D (Q30DN6)
- Cricetulus griseus (Chinese hamster) (Cricetulus barabensis griseus): KDM5C (P41228)
- Danio rerio (Zebrafish) (Brachydanio rerio): kdm5bb (Q6IQX0)
- Drosophila melanogaster (Fruit fly): Kdm5 (Q9VMJ7)
- Gallus gallus (Chicken): KDM5B (Q5F3R2)
- Homo sapiens (Human): KDM5A (P29375), KDM5B (Q9UGL1), KDM5C (P41229), KDM5D (Q9BY66)
- Mus musculus (Mouse): Kdm5a (Q3UXZ9), Kdm5b (Q80Y84), Kdm5c (P41230), Kdm5d (Q62240)
- Oryza sativa subsp. japonica (Rice): JMJ703 (Q53WJ1)
- Pan troglodytes (Chimpanzee): KDM5D (Q5XUN4)
- Saccharomyces cerevisiae (strain ATCC 204508 / S288c) (Baker's yeast): JHD2 (P47156)
- Sus scrofa (Pig): KDM5C (A1YVX4)
